Arginine biosynthesis bifunctional protein ArgJ, chloroplastic (At2g37500, UniProt Q9ZUR7)

Organism: Arabidopsis thaliana
EC: 2.3.1.35; 2.3.1.1

Function
Catalyzes two activities which are involved in the cyclic version of arginine biosynthesis: the synthesis of acetylglutamate from glutamate and acetyl-CoA, and of ornithine by transacetylation between acetylornithine and glutamate.

Reactions catalysed
L-Glutamic acid + Acetyl-CoA => Coenzyme A + Hydrogen Ion + N-Acetyl-L-glutamic acid
L-Glutamic acid + N-Acetylornithine => N-Acetyl-L-glutamic acid + Ornithine